Organism: Homo sapiens

Steps (the source gives no order; links and order are inferred where one step's product is used by another):

1. PM20D1 hydrolyzes oleoyl-phe
Extracellular PM20D1 (N-fatty-acyl-amino acid synthase/hydrolase PM20D1) catalyzes the reversible hydrolysis of oleoyl-phe (N-(9Z-octadecenoyl)-L-phenylalanine) to form L-phenylalanine (L-phe) and oleate ((9Z)-octadecenoate). In addition to the hydrolysis of oleoyl-phe (N-(9Z-octadecenoyl)-L-phenylalanine) annotated here, purified PM20D1 can hydrolyze a variety of n-acyl amino acids (Long et al. 2016).
Equation: H2O + oleoyl-Phe => L-Phe + OLEA
Takes place in: extracellular region
Enzyme or catalyst: PM20D1, hydrolase activity, acting on carbon-nitrogen (but not peptide) bonds, in linear amides (EC 3.5.1)
Where:
  oleoyl-Phe = N-oleoyl-L-phenylalaninate
  L-Phe = L-phenylalanine zwitterion
  OLEA = oleate
References, PMID: 27374330
Next: step 2

2. PM20D1 transforms oleoyl-phe from oleate and phe
Extracellular PM20D1 (N-fatty-acyl-amino acid synthase/hydrolase PM20D1) catalyzes the reversible condensation of L-phenylalanine (L-phe) and oleate ((9Z)-octadecenoate) to form oleoyl-phe (N-(9Z-octadecenoyl)-L-phenylalanine) and water. In addition to the condensation of phe with oleate ((9Z)-octadecenoate) annotated here, purified human PM20D1 protein in vitro can catalyze the condensation of leucine and isoleucine with oleate and other long-chain unsaturated fatty acids including arachidonate, with lower efficiencies. Although the reverse (hydrolysis) direction of this reaction is thermodynamically favored, expression of PM20D1 protein in mice or in cultured cells was associated with elevated levels of oleoyl-phe in serum and culture media, respectively. Treatment of cultured mouse brown adipose tissue adipocytes with oleoyl-phe induced uncoupled respiration independently of UCP1 (uncoupling protein 1) and consistent with this observation, expression of PM20D1 and elevated blood levels of oleoyl-phe in mice were associated with increased energy expenditure and improved glucose homeostasis. These results suggest a physiological role for PM20D1 and its condensation reaction product in thermogenesis and raise the possibility that oleoyl-phe and related molecules might have a clinical role in treatment of obesity (Long et al. 2016).
Equation: L-Phe + OLEA => H2O + oleoyl-Phe
Takes place in: extracellular region
Enzyme or catalyst: PM20D1, hydrolase activity, acting on carbon-nitrogen (but not peptide) bonds, in linear amides (EC 3.5.1)
References, PMID: 27374330
Next: step 1

Members (1): PM20D1

Name of the pathway: Oleoyl-phe metabolism
Reactome R-HSA-9673163; GO: adaptive thermogenesis (GO:1990845)

Part of: Mitochondrial Uncoupling

Extracellular PM20D1 (N-fatty-acyl-amino acid synthase/hydrolase PM20D1) catalyzes the reversible condensation of L-phenylalanine (L-phe) and oleate ((9Z)-octadecenoate) to form oleoyl-phe (N-(9Z-octadecenoyl)-L-phenylalanine) and water. In addition to the condensation of phe with oleate ((9Z)-octadecenoate) annotated here, purified human PM20D1 protein in vitro can catalyze the condensation of leucine and isoleucine with oleate and with other long-chain unsaturated fatty acids including arachidonate, with lower efficiencies. Although the reverse (hydrolysis) direction of this reaction is thermodynamically favored, expression of PM20D1 protein in mice or in cultured cells was associated with elevated levels of oleoyl-phe in serum and culture media, respectively. Treatment of cultured mouse brown adipose tissue adipocytes and of isolated mitochondria with oleoyl-phe induced uncoupled respiration independently of UCP1 (uncoupling protein 1). Photolabeling studies of isolated mitochondria identified the ADP/ATP symporters SLC25A4 and SLC25A5 as possible targets of oleoyl-phe. Consistent with these observations, expression of PM20D1 and elevated blood levels of oleoyl-phe in mice were associated with increased energy expenditure and improved glucose homeostasis. These results suggest a physiological role for PM20D1 and its condensation reaction product in thermogenesis and raise the possibility that oleoyl-phe and related molecules might have a clinical role in treatment of obesity (Long et al. 2016).
References, PMID: 27374330